ATP5G1: innate immunity interactions
Curated in InnateDB. Organism: Homo sapiens.

- ATP5G1 interacts with TRIM69 (physical association). two hybrid, PMID 25416956